Organism: Oryctolagus cuniculus
Source: PhosphoSitePlus kinase-substrate dataset
Notation: residue and position, then seven residues on each side, with modifiable residues in lower case

Substrates (1):
- SLC9A3 (solute carrier family 9 member A3): S663 TMRKRLEsFKSAKLG (in vitro, human kinase)

Kinase: SGK1 (serum/glucocorticoid regulated kinase 1)
